Pathway figure: High Phosphorus Diet Affects Lipid Metabolism in Rat Liver: A DNA Microarray Analysis
Paper: A High Phosphorus Diet Affects Lipid Metabolism in Rat Liver: A DNA Microarray Analysis. Sunwoo Chun, et al. PLoS One. 2016;11(5):e0155386. PMC4871335, Fig 2
Text mining of the figure suggests these Homo sapiens genes: MAT2B, MPST, CBS, GNMT, GLDC, GOT1, BHMT, SDS, DMGDH, GPT, GPT2, GLS2, AFMID, TDO2, CPS1, ASS1, PAH, HGD, PRODH, ALDH6A1

Caption: The HP diet induced decreased hepatic expression of enzymes involved in amino acid catabolism. Enzymes and factors whose mRNA expression is higher and lower in the livers of HP diet-fed rats are shown in red and blue, respectively, in comparison to their expression in the livers of control diet-fed rats. Also see for DEGs related to amino acid metabolism. Amino acids are represented by white letters and down-regulated pathways are represented by blue arrows. TCA, tricarboxylic acid.
